Curated chemical-gene interactions, Comparative Toxicogenomics Database (part 14 of 21)
Organism: Mus musculus

- [Streptozocin co-treated with the compound] results in decreased expression of SLC2A4 mRNA (PMID 29935216)
- [Tetrachlorodibenzodioxin co-treated with 2,4,5,2',4',5'-hexachlorobiphenyl co-treated with Diethylhexyl Phthalate co-treated with the compound] results in increased expression of SLC37A4 mRNA (PMID 28433925)
- [the compound co-treated with Tretinoin] results in decreased expression of SLC38A4 mRNA (PMID 30951980)
- [the compound co-treated with Tretinoin] results in decreased expression of SLCO2A1 mRNA (PMID 30951980)
- [potassium bromate co-treated with the compound] affects the expression of SLCO2B1 mRNA (PMID 27082013)
- [XRCC6 gene mutant form results in increased susceptibility to potassium bromate] affects the reaction [[potassium bromate co-treated with the compound] affects the expression of SLCO2B1 mRNA] (PMID 27082013)
- the compound results in increased phosphorylation of and results in increased activity of SMAD1 protein (PMID 16860915, 17210262)
- Tamoxifen inhibits the reaction [the compound results in increased phosphorylation of and results in increased activity of SMAD1 protein] (PMID 16860915)
- [the compound co-treated with Tretinoin] results in decreased expression of SMOC2 mRNA (PMID 30951980)
- Fulvestrant inhibits the reaction [the compound results in increased expression of SNAI1 mRNA] (PMID 27480627)
- Fulvestrant inhibits the reaction [the compound results in increased expression of SNAI1 protein] (PMID 27480627)
- SNAI1 protein promotes the reaction [the compound results in increased expression of VIM protein] (PMID 27480627)
- [the compound co-treated with Tretinoin] results in increased expression of SNHG11 mRNA (PMID 30951980)
- [Tetrachlorodibenzodioxin co-treated with 2,4,5,2',4',5'-hexachlorobiphenyl co-treated with Diethylhexyl Phthalate co-treated with the compound] results in decreased expression of SOAT2 mRNA (PMID 28433925)
- 2-(1,3-benzodioxol-5-yl)-N-(5-methyl-4-(1-(2-methylbenzoyl)-2,3-dihydroindol-5-yl)-1,3-thiazol-2-yl)acetamide inhibits the reaction [procyanidin inhibits the reaction [the compound results in decreased expression of SOD1 mRNA]] (PMID 39117098)
- [Caffeine co-treated with the compound] results in decreased expression of SOD1 mRNA (PMID 31756439)
- Centella asiatica extract inhibits the reaction [the compound results in decreased activity of SOD1 protein] (PMID 38042274)
- Melatonin inhibits the reaction [the compound results in decreased expression of SOD1 protein] (PMID 38440074)
- procyanidin inhibits the reaction [the compound results in decreased expression of SOD1 mRNA] (PMID 39117098)
- VDAC1 promotes the reaction [the compound results in decreased activity of SOD1 protein] (PMID 36858637)
- [Caffeine co-treated with the compound] results in decreased expression of SOD2 mRNA (PMID 31756439)
- Melatonin inhibits the reaction [the compound results in decreased expression of SOD2 protein] (PMID 38440074)
- procyanidin inhibits the reaction [the compound results in decreased expression of SOD2 protein] (PMID 39117098)
- the compound inhibits the reaction [Estradiol results in increased expression of SORT1 mRNA] (PMID 28476547)
- [the compound co-treated with Tretinoin] results in decreased expression of SPINT1 mRNA (PMID 30951980)
- [the compound co-treated with Tretinoin] results in decreased expression of SPP1 mRNA (PMID 30951980)
- Fulvestrant inhibits the reaction [the compound results in increased expression of SPRR2A mRNA] (PMID 20438831)
- Progesterone inhibits the reaction [the compound results in increased expression of SPRR2A mRNA] (PMID 20438831)
- Fulvestrant inhibits the reaction [the compound results in increased expression of SPRR2B mRNA] (PMID 20438831)
- Progesterone inhibits the reaction [the compound results in increased expression of SPRR2B mRNA] (PMID 20438831)
- Fulvestrant inhibits the reaction [the compound results in increased expression of SPRR2E mRNA] (PMID 20438831)
- Progesterone inhibits the reaction [the compound results in increased expression of SPRR2E mRNA] (PMID 20438831)
- [the compound co-treated with Diethylhexyl Phthalate co-treated with Dibutyl Phthalate co-treated with butylbenzyl phthalate co-treated with diethyl phthalate co-treated with di-n-octyl phthalate co-treated with diisodecyl phthalate co-treated with diisononyl phthalate] results in increased expression of SQLE mRNA (PMID 35739755)
- [Tetrachlorodibenzodioxin co-treated with 2,4,5,2',4',5'-hexachlorobiphenyl co-treated with Diethylhexyl Phthalate co-treated with the compound] results in decreased expression of SQLE mRNA (PMID 28433925)
- [the compound co-treated with 9-(6-aminopyridin-3-yl)-1-(3-(trifluoromethyl)phenyl)benzo(h)(1,6)naphthyridin-2(1H)-one] results in increased expression of SQSTM1 protein (PMID 34186417)
- [the compound co-treated with Chloroquine] results in increased expression of SQSTM1 protein (PMID 34186417)
- VDR protein inhibits the reaction [the compound results in decreased expression of SQSTM1 protein] (PMID 38725370)
- [the compound co-treated with Tetrachlorodibenzodioxin co-treated with 2,4,5,2',4',5'-hexachlorobiphenyl co-treated with Diethylhexyl Phthalate] affects the reaction [[Dietary Fats co-treated with Sucrose] affects the expression of SREBF1 mRNA] (PMID 25909471)
- the compound promotes the reaction [Dietary Fats results in increased expression of SREBF1 mRNA] (PMID 33265944)
- the compound results in increased expression of and results in increased phosphorylation of SREBF1 protein (PMID 28796629)
- Curcumin inhibits the reaction [the compound results in increased expression of SREBF1 mRNA] (PMID 37701206)
- Curcumin inhibits the reaction [the compound results in increased expression of SREBF1 protein] (PMID 37701206)
- [Dietary Sucrose co-treated with Dietary Fats co-treated with the compound co-treated with Diethylhexyl Phthalate co-treated with Tetrachlorodibenzodioxin co-treated with 2,4,5,2',4',5'-hexachlorobiphenyl] results in increased expression of SREBF1 mRNA (PMID 30722647)
- SREBF1 mRNA results in increased susceptibility to the compound (PMID 27502578)
- sulforaphane inhibits the reaction [the compound results in increased expression of SREBF1 mRNA] (PMID 36670177)
- [Tetrachlorodibenzodioxin co-treated with the compound co-treated with 2,4,5,2',4',5'-hexachlorobiphenyl co-treated with Diethylhexyl Phthalate] inhibits the reaction [Dietary Fats results in increased expression of SREBF1 mRNA] (PMID 23756648)
- [Vancomycin co-treated with Metronidazole co-treated with Ampicillin co-treated with Neomycin] inhibits the reaction [the compound results in increased expression of SREBF1 protein] (PMID 37211107)
- Curcumin inhibits the reaction [the compound results in increased expression of SREBF2 protein] (PMID 37701206)
- SREBF2 mRNA results in increased susceptibility to the compound (PMID 27502578)
- [the compound co-treated with Tretinoin] results in decreased expression of SRGN mRNA (PMID 30951980)
- [the compound co-treated with Tretinoin] results in decreased expression of ST14 mRNA (PMID 30951980)
- [the compound co-treated with Diethylhexyl Phthalate] results in decreased expression of STAR mRNA (PMID 22828881)
- [the compound co-treated with Diethylhexyl Phthalate] results in decreased expression of STAR protein (PMID 22828881)
- the compound deficiency inhibits the reaction [the compound results in decreased expression of STAR mRNA] (PMID 23707772)
- Flavonoids inhibits the reaction [the compound results in decreased expression of STAR mRNA] (PMID 36966614, 39239657)
- Flavonoids inhibits the reaction [the compound results in decreased expression of STAR protein] (PMID 39239657)
- Melatonin inhibits the reaction [the compound results in decreased expression of STAR protein] (PMID 38440074)
- SR9009 inhibits the reaction [the compound results in decreased expression of STAR protein] (PMID 33297044)
- [the compound co-treated with Dietary Fats] results in increased expression of STAT3 mRNA (PMID 23493373)
- the compound results in increased phosphorylation of and results in increased activity of STAT3 protein (PMID 16860915, 17210262)
- Tamoxifen inhibits the reaction [the compound results in increased phosphorylation of and results in increased activity of STAT3 protein] (PMID 16860915)
- [the compound results in increased susceptibility to Estradiol] which results in decreased expression of STAT5A mRNA (PMID 27312807)
- the compound inhibits the reaction [GW 4064 results in decreased expression of STRA8 mRNA] (PMID 30245210)
- GW 4064 inhibits the reaction [the compound results in decreased expression of STRA8 mRNA] (PMID 30245210)
- [Tetrachlorodibenzodioxin co-treated with 2,4,5,2',4',5'-hexachlorobiphenyl co-treated with Diethylhexyl Phthalate co-treated with the compound] results in decreased expression of SULT1B1 mRNA (PMID 28433925)
- [Tetrachlorodibenzodioxin co-treated with the compound co-treated with 2,4,5,2',4',5'-hexachlorobiphenyl co-treated with Diethylhexyl Phthalate co-treated with Dietary Fats] results in increased expression of SULT1E1 mRNA (PMID 23756648)
- [Tetrachlorodibenzodioxin co-treated with the compound co-treated with 2,4,5,2',4',5'-hexachlorobiphenyl co-treated with Diethylhexyl Phthalate co-treated with Dietary Fats] results in increased expression of SULT1E1 protein (PMID 23756648)
- [Tetrachlorodibenzodioxin co-treated with 2,4,5,2',4',5'-hexachlorobiphenyl co-treated with Diethylhexyl Phthalate co-treated with the compound] results in decreased expression of SULT2A7 mRNA (PMID 28433925)
- [Tetrachlorodibenzodioxin co-treated with 2,4,5,2',4',5'-hexachlorobiphenyl co-treated with Diethylhexyl Phthalate co-treated with the compound] results in decreased expression of SULT5A1 mRNA (PMID 28433925)
- [the compound co-treated with Tretinoin] results in decreased expression of SVEP1 mRNA (PMID 30951980)
- [the compound co-treated with Tretinoin] results in decreased expression of SYTL2 mRNA (PMID 30951980)
- [the compound co-treated with Tretinoin] results in decreased expression of TAGLN mRNA (PMID 30951980)
- [Dextran Sulfate co-treated with the compound] results in decreased expression of TAGLN protein (PMID 35999755)
- [Dextran Sulfate co-treated with the compound] results in decreased expression of TAGLN2 protein (PMID 35999755)
- TBC1D20 mRNA alternative form affects the susceptibility to the compound (PMID 31020848)
- Mifepristone inhibits the reaction [the compound results in decreased expression of TBX20 mRNA] (PMID 31566189)
- Phytochemicals inhibits the reaction [the compound results in decreased expression of TBX21 protein] (PMID 20553123)
- [Tetrachlorodibenzodioxin co-treated with 2,4,5,2',4',5'-hexachlorobiphenyl co-treated with Diethylhexyl Phthalate co-treated with the compound] results in decreased expression of TECR mRNA (PMID 28433925)
- GW280264X inhibits the reaction [the compound results in increased secretion of TGFA protein] (PMID 28703301)
- 4-(2-phenyl-5,7-bis(trifluoromethyl)pyrazolo(1,5-a)pyrimidin-3-yl)phenol inhibits the reaction [the compound results in increased secretion of TGFB1 protein] (PMID 35051763)
- [the compound co-treated with Diethylhexyl Phthalate co-treated with Dibutyl Phthalate co-treated with butylbenzyl phthalate co-treated with diethyl phthalate co-treated with di-n-octyl phthalate co-treated with diisodecyl phthalate co-treated with diisononyl phthalate] results in decreased expression of TGFB1 mRNA (PMID 35739755)
- [the compound co-treated with Tretinoin] results in decreased expression of TGFB1 mRNA (PMID 30951980)
- the compound inhibits the reaction [Streptozocin results in decreased secretion of TGFB1 protein] (PMID 35051763)
- the compound promotes the reaction [Dietary Fats results in increased expression of TGFB1 mRNA] (PMID 33265944)
- [the compound co-treated with Tretinoin] results in decreased expression of TGFB2 mRNA (PMID 30951980)
- [the compound co-treated with Tretinoin] results in decreased expression of TGFBI mRNA (PMID 30951980)
- [the compound co-treated with Tretinoin] results in decreased expression of TGFBR2 mRNA (PMID 30951980)
- [the compound co-treated with Diethylhexyl Phthalate] inhibits the reaction [Tetrachlorodibenzodioxin results in decreased expression of TH protein] (PMID 19481886)
- [the compound co-treated with Tetrachlorodibenzodioxin] inhibits the reaction [Diethylhexyl Phthalate results in decreased expression of TH protein] (PMID 19481886)
- [the compound co-treated with Tretinoin] results in decreased expression of TH mRNA (PMID 30951980)
- [Diethylhexyl Phthalate co-treated with Tetrachlorodibenzodioxin] inhibits the reaction [the compound results in decreased expression of TH protein] (PMID 19481886)
- [the compound co-treated with Tretinoin] results in decreased expression of THBS1 mRNA (PMID 30951980)
- [the compound co-treated with Tretinoin] results in decreased expression of THBS2 mRNA (PMID 30951980)
- [the compound co-treated with Tretinoin] results in decreased expression of TIMP1 mRNA (PMID 30951980)
- 4-methyl-N1-(3-phenylpropyl)benzene-1,2-diamine inhibits the reaction [the compound results in decreased expression of TJP1 mRNA] (PMID 33485121)
- Acetylcysteine inhibits the reaction [the compound results in decreased expression of TJP1 mRNA] (PMID 33485121)
- benzyloxycarbonylvalyl-alanyl-aspartyl fluoromethyl ketone inhibits the reaction [the compound results in decreased expression of TJP1 mRNA] (PMID 33485121)
- [the compound co-treated with Diethylhexyl Phthalate co-treated with diethyl phthalate co-treated with diisononyl phthalate co-treated with di-n-octyl phthalate co-treated with Dibutyl Phthalate co-treated with butylbenzyl phthalate co-treated with diisodecyl phthalate] results in decreased expression of TJP1 protein (PMID 37364641)
- Acetylcysteine inhibits the reaction [the compound results in increased expression of TLR4 protein] (PMID 39260547)
- [the compound co-treated with Dietary Fats] results in increased expression of TLR4 protein (PMID 33265944)
- the compound promotes the reaction [Dietary Fats results in increased expression of TLR4 mRNA] (PMID 33254826)
- TLR4 protein affects the reaction [the compound promotes the reaction [Dietary Fats results in increased expression of TNF mRNA]] (PMID 33254826)
- [the compound co-treated with Tretinoin] results in decreased expression of TMEM176A mRNA (PMID 30951980)
- [the compound co-treated with Tretinoin] results in decreased expression of TMEM254 mRNA (PMID 30951980)
- [the compound co-treated with Tretinoin] results in increased expression of TMEM254 mRNA (PMID 30951980)
- [the compound co-treated with Tretinoin] results in decreased expression of TMEM258 mRNA (PMID 30951980)
- [the compound co-treated with Tretinoin] results in increased expression of TMSB15L mRNA (PMID 30951980)
- [the compound co-treated with Tretinoin] results in decreased expression of TNC mRNA (PMID 30951980)
- 2-(2-amino-3-methoxyphenyl)-4H-1-benzopyran-4-one inhibits the reaction [the compound results in increased expression of TNF mRNA] (PMID 25047101)
- 2-(2-amino-3-methoxyphenyl)-4H-1-benzopyran-4-one inhibits the reaction [the compound results in increased secretion of TNF protein] (PMID 25047101)
- 7-oxozeanol inhibits the reaction [the compound results in increased expression of TNF mRNA] (PMID 38701888)
- Acetylcysteine inhibits the reaction [the compound results in increased expression of TNF protein] (PMID 39260547)
- [the compound co-treated with Diethylhexyl Phthalate co-treated with Dibutyl Phthalate co-treated with butylbenzyl phthalate co-treated with diethyl phthalate co-treated with di-n-octyl phthalate co-treated with diisodecyl phthalate co-treated with diisononyl phthalate] results in increased expression of TNF mRNA (PMID 35739755)
- [the compound co-treated with Diethylhexyl Phthalate co-treated with Dibutyl Phthalate co-treated with butylbenzyl phthalate co-treated with diethyl phthalate co-treated with di-n-octyl phthalate co-treated with diisodecyl phthalate co-treated with diisononyl phthalate] results in increased expression of TNF protein (PMID 35739755)
- [the compound co-treated with Diethylhexyl Phthalate co-treated with diethyl phthalate co-treated with diisononyl phthalate co-treated with di-n-octyl phthalate co-treated with Dibutyl Phthalate co-treated with butylbenzyl phthalate co-treated with diisodecyl phthalate] results in increased expression of TNF protein (PMID 37364641)
- [the compound co-treated with Tetrachlorodibenzodioxin co-treated with 2,4,5,2',4',5'-hexachlorobiphenyl co-treated with Diethylhexyl Phthalate] affects the reaction [[Dietary Fats co-treated with Sucrose] affects the expression of TNF mRNA] (PMID 25909471)
- the compound inhibits the reaction [lipopolysaccharide, Escherichia coli O111 B4 results in increased expression of TNF mRNA] (PMID 12860292)
- the compound inhibits the reaction [lipopolysaccharide, Escherichia coli O111 B4 results in increased expression of TNF protein] (PMID 12860292)
- the compound promotes the reaction [Dextran Sulfate results in increased expression of TNF protein] (PMID 35999755)
- the compound promotes the reaction [Dietary Fats results in increased expression of TNF mRNA] (PMID 33254826, 33265944)
- the compound promotes the reaction [Toluene 2,4-Diisocyanate results in increased expression of and results in increased secretion of TNF protein] (PMID 29846729)
- the compound results in increased expression of and results in increased secretion of TNF protein (PMID 33706241)
- Centella asiatica extract inhibits the reaction [the compound results in increased expression of TNF protein] (PMID 38042274)
- [Dietary Fats co-treated with the compound co-treated with Cholesterol] results in increased secretion of TNF protein (PMID 33239236)
- [Dietary Sucrose co-treated with Dietary Fats co-treated with the compound co-treated with Diethylhexyl Phthalate co-treated with Tetrachlorodibenzodioxin co-treated with 2,4,5,2',4',5'-hexachlorobiphenyl] results in increased expression of TNF mRNA (PMID 30722647)
- Fulvestrant inhibits the reaction [the compound inhibits the reaction [lipopolysaccharide, Escherichia coli O111 B4 results in increased expression of TNF mRNA]] (PMID 12860292)
- Fulvestrant inhibits the reaction [the compound inhibits the reaction [lipopolysaccharide, Escherichia coli O111 B4 results in increased expression of TNF protein]] (PMID 12860292)
- Fulvestrant inhibits the reaction [the compound results in increased expression of TNF mRNA] (PMID 28500084)
- Fulvestrant inhibits the reaction [the compound results in increased secretion of TNF protein] (PMID 25047101)
- parthenolide inhibits the reaction [the compound results in increased expression of TNF mRNA] (PMID 38701888)
- pyrazolanthrone inhibits the reaction [the compound results in increased expression of TNF mRNA] (PMID 25047101)
- pyrazolanthrone inhibits the reaction [the compound results in increased secretion of TNF protein] (PMID 25047101)
- [Streptozocin co-treated with the compound] results in increased expression of TNF mRNA (PMID 24781736)
- [the compound co-treated with Tretinoin] results in decreased expression of TNFRSF10B mRNA (PMID 30951980)
- [the compound co-treated with Tretinoin] results in decreased expression of TNFRSF12A mRNA (PMID 30951980)
- the compound promotes the reaction [Progesterone results in increased expression of TNFSF11 mRNA] (PMID 21903720)
- Mifepristone inhibits the reaction [the compound results in decreased expression of TNNI3 mRNA] (PMID 31566189)
- [potassium bromate co-treated with the compound] affects the expression of TNS1 mRNA (PMID 27082013)
- [XRCC6 gene mutant form results in increased susceptibility to potassium bromate] affects the reaction [[potassium bromate co-treated with the compound] affects the expression of TNS1 mRNA] (PMID 27082013)
- [the compound co-treated with Diethylhexyl Phthalate co-treated with Dibutyl Phthalate co-treated with butylbenzyl phthalate co-treated with diethyl phthalate co-treated with di-n-octyl phthalate co-treated with diisodecyl phthalate co-treated with diisononyl phthalate] results in increased expression of and results in increased phosphorylation of TP53 protein (PMID 35739755)
- [the compound co-treated with Diethylhexyl Phthalate co-treated with Dibutyl Phthalate co-treated with butylbenzyl phthalate co-treated with diethyl phthalate co-treated with di-n-octyl phthalate co-treated with diisodecyl phthalate co-treated with diisononyl phthalate] results in increased expression of TP53 mRNA (PMID 35739755)
- Calcitriol inhibits the reaction [the compound results in increased expression of TP53 protein] (PMID 38725370)
- [the compound co-treated with Tretinoin] results in decreased expression of TPM1 mRNA (PMID 30951980)
- [the compound co-treated with Tretinoin] results in decreased expression of TPM2 mRNA (PMID 30951980)
- [Tetrachlorodibenzodioxin co-treated with 2,4,5,2',4',5'-hexachlorobiphenyl co-treated with Diethylhexyl Phthalate co-treated with the compound] results in decreased expression of TPMT mRNA (PMID 28433925)
- [the compound co-treated with Tretinoin] results in decreased expression of TPRA1 mRNA (PMID 30951980)
- [the compound co-treated with Tretinoin] results in decreased expression of TRIM29 mRNA (PMID 30951980)
- Melatonin inhibits the reaction [the compound results in increased expression of TRP53 mRNA] (PMID 36633214)
- Melatonin inhibits the reaction [the compound results in increased expression of TRP53 protein] (PMID 36633214)
- the compound results in increased expression of and results in increased phosphorylation of TRP73 protein (PMID 35219798)
- Imatinib Mesylate inhibits the reaction [the compound results in increased phosphorylation of TRP73 protein] (PMID 35219798)
- Mifepristone inhibits the reaction [the compound results in decreased expression of TRPV2 mRNA] (PMID 31566189)
- Mifepristone inhibits the reaction [the compound results in decreased expression of TRPV2 protein] (PMID 31566189)
- Fulvestrant promotes the reaction [the compound results in increased expression of TRPV5 mRNA] (PMID 30061528)
- [the compound co-treated with Streptozocin] results in increased expression of TRPV6 mRNA (PMID 29935216)
- [Fulvestrant co-treated with the compound] results in increased expression of TRPV6 mRNA (PMID 30061528)
- [Tetrachlorodibenzodioxin co-treated with 2,4,5,2',4',5'-hexachlorobiphenyl co-treated with Diethylhexyl Phthalate co-treated with the compound] results in increased expression of TSC22D3 mRNA (PMID 32784060)
- [the compound co-treated with Diethylhexyl Phthalate] results in decreased expression of TSHB mRNA (PMID 22828881)
- the compound promotes the reaction [Toluene 2,4-Diisocyanate results in increased expression of and results in increased secretion of TSLP protein] (PMID 29846729)
- Acetylcysteine inhibits the reaction [the compound results in increased expression of TXN2 mRNA] (PMID 36315628)
- [Tetrachlorodibenzodioxin co-treated with the compound co-treated with 2,4,5,2',4',5'-hexachlorobiphenyl co-treated with Diethylhexyl Phthalate] inhibits the reaction [Dietary Fats results in increased expression of UGT1A1 mRNA] (PMID 23756648)
- Melatonin inhibits the reaction [the compound results in decreased expression of UNG mRNA] (PMID 36633214)
- [the compound co-treated with Tretinoin] results in decreased expression of UQCR10 mRNA (PMID 30951980)
- Melatonin inhibits the reaction [the compound results in decreased expression of UQCRC2 protein] (PMID 36549428)
- [Tetrachlorodibenzodioxin co-treated with 2,4,5,2',4',5'-hexachlorobiphenyl co-treated with Diethylhexyl Phthalate co-treated with the compound] results in increased expression of USP2 mRNA (PMID 28433925)
- 7-oxozeanol inhibits the reaction [the compound results in increased expression of VCAM1 mRNA] (PMID 38701888)
- parthenolide inhibits the reaction [the compound results in increased expression of VCAM1 mRNA] (PMID 38701888)
- [the compound co-treated with Cholecalciferol] results in increased expression of VDR mRNA (PMID 32702508)
- [the compound co-treated with Cholecalciferol] results in increased expression of VDR protein (PMID 32702508)
- Calcitriol inhibits the reaction [the compound results in decreased expression of VDR protein] (PMID 38725370)
- 4-(2-phenyl-5,7-bis(trifluoromethyl)pyrazolo(1,5-a)pyrimidin-3-yl)phenol inhibits the reaction [the compound results in increased secretion of VEGFA protein] (PMID 35051763)
- the compound inhibits the reaction [Streptozocin results in decreased secretion of VEGFA protein] (PMID 35051763)
- [Caffeine co-treated with the compound] results in decreased expression of VEGFA mRNA (PMID 31756439)
- [Caffeine co-treated with the compound] results in decreased expression of VEGFA protein (PMID 31756439)
- [potassium bromate co-treated with the compound] affects the expression of VIT mRNA (PMID 27082013)
- [Tetrachlorodibenzodioxin co-treated with 2,4,5,2',4',5'-hexachlorobiphenyl co-treated with Diethylhexyl Phthalate co-treated with the compound] results in increased expression of VNN1 mRNA (PMID 28433925)
- 4-(6-bromo-1,3-benzodioxol-5-yl)-3a,4,5,9b-3H-cyclopenta(c)quinoline inhibits the reaction [the compound results in increased expression of WDR5 protein] (PMID 33022573)
- [XRCC6 gene mutant form results in increased susceptibility to potassium bromate] affects the reaction [the compound affects the expression of WFDC17 mRNA] (PMID 27082013)
- [the compound results in increased susceptibility to Estradiol] which results in increased expression of WIF1 mRNA (PMID 27312807)
- the compound promotes the reaction [Progesterone results in increased expression of WNT4 mRNA] (PMID 21903720)
- Melatonin inhibits the reaction [the compound results in increased expression of XBP1 protein] (PMID 38538260)
- Oleic Acid inhibits the reaction [[Palmitates co-treated with the compound] results in increased splicing of XBP1 mRNA] (PMID 32976987)
- [Palmitates co-treated with the compound] results in increased splicing of XBP1 mRNA (PMID 32976987)
- sulforaphane inhibits the reaction [the compound results in increased expression of XBP1 protein alternative form] (PMID 36670177)
- [the compound results in increased activity of XDH protein] which results in increased chemical synthesis of Uric Acid (PMID 31574244)
- Melatonin promotes the reaction [the compound results in increased expression of XRCC1 mRNA] (PMID 36633214)
- Melatonin inhibits the reaction [the compound results in decreased expression of XRCC4 mRNA] (PMID 36633214)
- Melatonin promotes the reaction [the compound results in increased expression of XRCC6 mRNA] (PMID 36633214)
- Imatinib Mesylate inhibits the reaction [the compound results in increased phosphorylation of YAP1 protein] (PMID 35219798)
- [Dextran Sulfate co-treated with the compound] results in decreased expression of YWHAQ protein (PMID 35999755)
- [the compound co-treated with Stigmasterol] results in decreased expression of ZBTB16 mRNA (PMID 30245210)
- the compound inhibits the reaction [GW 4064 results in decreased expression of ZBTB16 mRNA] (PMID 30245210)
- [the compound co-treated with Tretinoin] results in increased expression of ZFP36L3 mRNA (PMID 30951980)
- [the compound co-treated with Tretinoin] results in decreased expression of ZFP600 mRNA (PMID 30951980)
- [the compound co-treated with Tretinoin] results in increased expression of ZFP984 mRNA (PMID 30951980)
- Melatonin inhibits the reaction [the compound results in increased cleavage of ZP2 protein] (PMID 28178360)

Effects on cell and tissue processes:
- the compound results in increased 5-methylcytosine biosynthetic process, in Placenta (PMID 30303745)
- the compound results in decreased acetylcholine secretion, in Cholinergic Neurons, Cell Line, Tumor (PMID 34655688)
- the compound promotes the reaction [Dietary Fats results in decreased aconitate hydratase activity], in Liver (PMID 33265944)
- the compound results in decreased acrosome reaction, in Spermatozoa (PMID 27125968)
- the compound inhibits the reaction [INS protein results in increased activation of protein kinase B activity], in 3T3-L1 Cells, Adipocytes (PMID 30133442)
- the compound results in decreased activation of protein kinase B activity, in 3T3-L1 Cells (PMID 27176707)
- the compound results in increased activation of protein kinase B activity, in Islets of Langerhans (PMID 29161229)
- the compound results in increased adipose tissue development, in Adipose Tissue (PMID 39886984)
- the compound results in increased adipose tissue development, in Viscera, Adipose Tissue, White (PMID 36469784)
- FTO intron mutant form inhibits the reaction [the compound results in increased adipose tissue development], in Viscera, Adipose Tissue, White (PMID 36469784)
- the compound results in increased adult locomotory behavior, in Fetus (PMID 34049886)
- the compound affects aerobic respiration (PMID 36469784)
- the compound results in decreased aerobic respiration, in Islets of Langerhans (PMID 29161229)
- FTO intron mutant form inhibits the reaction [the compound affects aerobic respiration] (PMID 36469784)
- the compound results in increased alkaline phosphatase activity, in Serum (PMID 29477810)
- Cesium-137 inhibits the reaction [the compound results in increased alkaline phosphatase activity], in Serum (PMID 29477810)
- the compound results in decreased allantois development, in Embryo, Mammalian (PMID 31756439)
- [Caffeine co-treated with the compound] results in decreased allantois development, in Embryo, Mammalian (PMID 31756439)
- the compound affects amino-acid betaine metabolic process, in Liver (PMID 31778932)

Compound: bisphenol A (MeSH C006780)
